A biochemical reaction

[Equation]
(5-L-Glutamyl)-peptide + Taurine <=> Peptide + 5-L-Glutamyl-taurine

[Compounds]
Peptide (C00012, C2H4NO2R(C2H2NOR)n)
Taurine (C00245, C2H7NO3S)
(5-L-Glutamyl)-peptide (C03193, C7H11N2O5R(C2H2NOR)n)
5-L-Glutamyl-taurine (C05844, C7H14N2O6S)

[Substrate-product pairs]
Peptide / (5-L-Glutamyl)-peptide (RC00064)
Taurine / 5-L-Glutamyl-taurine (RC00096)

[Pathways]
Taurine and hypotaurine metabolism (map00430)

The reaction described above: (5-L-glutamyl)-peptide:taurine 5-glutamyltransferase
KEGG reaction R01687

[Enzymes]
gamma-glutamyltransferase (EC 2.3.2.2)

[Orthologs]
gamma-glutamyltranspeptidase / glutathione hydrolase (ggt, K00681): human GGT6, GGT1, GGT7, GGT5; budding yeast ECM38; E. coli ggt
gamma-glutamyltranspeptidase / glutathione hydrolase / leukotriene-C4 hydrolase (GGT1_5, CD224, K18592): human GGT2, GGT1, GGT5; Arabidopsis GGT3, GGT4, GGT1, GGT2
